Pathway figure: Loss of MAP3K7 sensitizes prostate cancer cells to CDK1/2 inhibition and DNA damage by disrupting homologous recombination
Paper: Loss of MAP3K7 sensitizes prostate cancer cells to CDK1/2 inhibition and DNA damage by disrupting homologous recombination. Satoshi Washino, et al. Mol Cancer Res. ;17(10):1985-1998. PMC7266379, F1
Possible Homo sapiens genes, matched automatically to the figure's text: 100187907, CHD1, MAP3K7, RPS6KB1, PSMC6, RRM2, SIRT7, POLE3, RRM1, RAD51, PSMD12, HDAC2, MYC, TPP2, PSMD13, APP, PSMD14, CHEK1, PPIF, PPAT, TUBB, MTHFR, VAMP2, TYMS, POLE2, PSMB4, PSMC3, MTFMT, PNP, PSMD9, PSMB6, AURKB, AURKA, DHFR, CDK1, TUBD1, DHPS, TUBG1, PARP2, MCFD2, CTH, PSMC3IP, SHMT2, ATIC, MLST8, CDK2, HPRT1, CDK4, CHUK, POLE4, A2M, F8, PSMB3, BIRC5, MTHFD1, CPT1A, CHEK2, CRYZ, LTA4H, POLE, PSME2, PPARA, SLC25A6, ATP2C1, HDAC1, SMPD4, TOP2A, SHMT1, GCH1, GOT1, DNMT1, KIF11, PLK1, MTTP, HINT1, POLA2, HABP2, SLC25A5, FDX1, DHODH, CPT2, SEPSECS, PSENEN, CENPE, IKBKE, GLUL, IMPDH1, SAMD9L

Caption: A: The TRAP network construction workflow is shown. A human gene expression compendium of over 3,500 expression profiles was compiled. Druggable genes were defined using DGIdb and canonical pathways using the C2.CP gene sets from MSigDB. Mutual Information was calculated for all druggable genes/canonical pathway pairs; significant relationships define the edges in the TRAP network, which is the background model that defines how druggable genes are connected to pathways. See section for more detail.B: TCGA patient tumors with co-loss of CHD1 & MAP3K7 were used to identify significantly up-regulated pathways. These pathways and their direct druggable gene neighbors were selected from the TRAP network and the most centrally located genes were identified.C: The top 20 druggable target genes are shown. Network centrality from the TRAP analysis, the log-fold change between TCGA patients with co-loss of CHD1 & MAP3K7 and those diploid at CHD1 & MAP3K7, and the log-fold change between WFU3 shDouble and shCtrl..D: Dose-response curves of candidate drugs in cell growth of WFU3 shControl (black) versus shDouble (red). Cells were treated with each drug for 48hr and cell growth was assessed by % confluence of each well in IncuCyte Zoom. Data are shown by mean and SE (n=3–5 per group). These results are representative of three independent experiments.
